2-succinyl-6-hydroxy-2,4-cyclohexadiene-1-carboxylate synthase (menH, b2263, UniProt P37355); also called SHCHC synthase

Organism: Escherichia coli K-12 MG1655
EC: 4.2.99.20
General function: Involved in 2-succinyl-6-hydroxy-2,4-cyclohexadiene-1-carboxylate synthase activity
Specific function: Catalyzes a proton abstraction reaction that results in 2,5-elimination of pyruvate from 2-succinyl-5-enolpyruvyl-6- hydroxy-3-cyclohexene-1-carboxylate (SEPHCHC) and the formation of 2-succinyl-6-hydroxy-2,4-cyclohexadiene-1-carboxylate (SHCHC). Is also able to catalyze the hydrolysis of the thioester bond in palmitoyl-CoA in vitro

Pathways:
Metabolic pathways (eco01100); Ubiquinone and other terpenoid-quinone biosynthesis (ec00130)

Metabolites:
(1R,6R)-6-Hydroxy-2-succinylcyclohexa-2,4-diene-1-carboxylate; 2-Succinyl-5-enolpyruvyl-6-hydroxy-3-cyclohexene-1-carboxylate; Pyruvic acid

Gene Ontology:
Function: 2-succinyl-6-hydroxy-2,4-cyclohexadiene-1-carboxylate synthase activity; carbon-oxygen lyase activity; catalytic activity; lyase activity
Process: fat-soluble vitamin metabolic process; menaquinone biosynthetic process; menaquinone metabolic process; metabolic process; small molecule metabolic process; vitamin K metabolic process; vitamin metabolic process

References:
PMID 9278503, PMID 16738553, PMID 18284213, PMID 15808744, PMID 1629162, PMID 9205837